Pentose phosphate pathway in Aspergillus nidulans (strain FGSC A4 / ATCC 38163 / CBS 112.46 / NRRL 194 / M139) (Emericella nidulans)

Class: Carbohydrate degradation

Sub-pathway: D-ribulose 5-phosphate from D-glucose 6-phosphate (oxidative stage)
Step 1 of 3: Glucose-6-phosphate 1-dehydrogenase, gene gsdA, UniProt P41764, EC 1.1.1.49
  D-glucose 6-phosphate + NADP(+) = 6-phospho-D-glucono-1,5-lactone + NADPH + H(+) [RHEA:15841]
  Evidence for the pathway: curator inference
Step 3 of 3: 6-phosphogluconate dehydrogenase, decarboxylating, gene AN10233, UniProt C8VP36, EC 1.1.1.44
  6-phospho-D-gluconate + NADP(+) = D-ribulose 5-phosphate + CO2 + NADPH [RHEA:10116]
  Location: Cytoplasm
